Ligand: Pnmt+Slc18a2
Organism: Mus musculus

Receptors in cell-cell communication lists:
- Adra1a (Alpha-1A adrenergic receptor): listed by CellChatDB v2; Adrenaline signalling; non-protein signaling; PMID 32514165
- Adra1b (Alpha-1B adrenergic receptor): listed by CellChatDB v2; Adrenaline signalling; non-protein signaling
- Adra1d (Alpha-1D adrenergic receptor): listed by CellChatDB v2; Adrenaline signalling; non-protein signaling
- Adra2a (Alpha-2A adrenergic receptor): listed by CellChatDB v2; Adrenaline signalling; non-protein signaling
- Adra2b (Alpha-2B adrenergic receptor): listed by CellChatDB v2; Adrenaline signalling; non-protein signaling
- Adra2c (Alpha-2C adrenergic receptor): listed by CellChatDB v2; Adrenaline signalling; non-protein signaling
- Adrb1 (Beta-1 adrenergic receptor): listed by CellChatDB v2; Adrenaline signalling; non-protein signaling
- Adrb2 (Beta-2 adrenergic receptor): listed by CellChatDB v2; Adrenaline signalling; non-protein signaling
- Adrb3 (Beta-3 adrenergic receptor): listed by CellChatDB v2; Adrenaline signalling; non-protein signaling